A compound

## Properties
  Formula: C6H6O5
  Exact mass: 158.0215
  Mol weight: 158.11

## Reactions
  4-Methylene-L-glutamate <=> this compound (R02713)
  4-Carboxy-2-hydroxymuconate semialdehyde + H2O <=> this compound + Formate (R04488, EC 3.7.1.-)
  Parapyruvate <=> this compound + H2O (R05078, EC 4.2.1.-)
  this compound + Ammonia <=> 4-Methyl-L-glutamate + H2O (R05079)
  4-[2-(5-Carboxy-2-hydroxy-3-methoxyphenyl)-2-oxoethylidene]-2-hydroxy-2-pentenedioate + H2O <=> 5-Carboxyvanillic acid + this compound (R09277)

## Pathways
  Benzoate degradation (map00362)
  C5-Branched dibasic acid metabolism (map00660)
  Microbial metabolism in diverse environments (map01120)

## Classification
  Lipids > FA  Fatty acyls > FA01 Fatty Acids and Conjugates > FA0117 Dicarboxylic acids

The compound described above: 4-Methylene-2-oxoglutarate
KEGG compound C06035
Also called: 2-Methylidene-4-oxopentanedioic acid; 4-Carboxy-2-oxo-4-pentenoate; 4-Methylene-2-oxoglutaric acid

## Cross-references
  PubChem: 8307
  LIPIDMAPS: LMFA01170047
  NIKKAJI: J2.366.162D
